Biosynthesis of gulmirecin A in Pyxidicoccus fallax

Organism: Pyxidicoccus fallax (NCBI taxon 394095)
Biosynthetic class: PKS, Type I
Locus: KM361622.1. Evidence linking the locus to the compound: Correlation of genomic and metabolomic data [doi:10.1002/chem.201404291]
Annotation: completeness unknown, quality questionable.

Compounds
- gulmirecin A: C27H42O11, 542.2727 Da; SMILES CC=C(C)C1CC=C(C)C(OC2OC(CO)C(O)C2O)C(OC(=O)CC(C)C)C(=O)CC(O)C(C)C(=O)O1; bioactivity: Antibiotic (antibacterial); structure evidence: NMR [doi:10.1021/acs.orglett.4c03727, doi:10.1002/chem.201404291]; database ids npatlas:NPA0955, npatlas:NPA000955

Genes, in cluster order
- gulG (AIT55258.1; 394 aa, - strand): cytochrome P450. predicted role: biosynthetic, additional; domains p450
- gulB (AIT55259.1; 1570 aa, + strand): polyketide synthase. predicted role: biosynthetic; domain order PKS_KS(Hybrid-KS) - PKS_AT - PKS_KR - PKS_PP
- gulC (AIT55260.1; 1856 aa, + strand): polyketide synthase. predicted role: biosynthetic; domain order PKS_KS(Hybrid-KS) - PKS_AT - PKS_DH - PKS_KR - PKS_PP
- gulD (AIT55261.1; 1561 aa, + strand): polyketide synthase. predicted role: biosynthetic; domain order PKS_KS(Hybrid-KS) - PKS_AT - PKS_KR - PKS_PP
- gulE (AIT55262.1; 1104 aa, + strand): polyketide synthase. predicted role: biosynthetic; domain order PKS_KS(Hybrid-KS) - PKS_AT - PKS_PP
- gulF (AIT55263.1; 2416 aa, + strand): polyketide synthase. predicted role: biosynthetic; domain order PKS_KS(Hybrid-KS) - PKS_AT - PKS_DH - PKS_ER - PKS_KR - PKS_PP - Thioesterase
- gulA (AIT55264.1; 2385 aa, + strand): polyketide synthase. predicted role: biosynthetic; domain order ACP - PKS_KS(Hybrid-KS) - PKS_AT - PKS_AT - PKS_DH - PKS_KR - PKS_PP

Assembly line
Module 0 on gulA (PKS modular): ketosynthase - acyltransferase - dehydratase - ketoreductase - ACP - ACP
Module 1 on gulA (PKS modular): ketosynthase - acyltransferase - dehydratase - ketoreductase - ACP - ACP
Module 2 on gulB (PKS modular): ketosynthase - acyltransferase - ketoreductase (stereochemistry B) - ACP
Module 3 on gulC (PKS modular): ketosynthase - acyltransferase - dehydratase - ketoreductase (stereochemistry A) - ACP
Module 4 on gulD (PKS modular): ketosynthase - acyltransferase - ketoreductase (stereochemistry A) - ACP
Module 5 on gulE (PKS modular): ketosynthase - acyltransferase - ACP
Module 6 on gulF (PKS modular): ketosynthase - acyltransferase - dehydratase - enoylreductase - ketoreductase (stereochemistry A) - thioesterase - ACP

References: doi:10.1002/chem.201404291, doi:10.1021/acs.orglett.4c03727